# Pectic acid(n+2) + H2O <=> G02614 + Pectic acid(n)
KEGG reaction R06239

Equation:
Pectic acid(n+2) + H2O <=> G02614 + Pectic acid(n)

Compounds:
  H2O (C00001, H2O)

Enzymes:
  endo-polygalacturonase (EC 3.2.1.15)

Comment:
  Same as: R02360
